MNXR95707: Transport of Alanine by y+LAT1 or y+LAT2 with co-transporter of h in small intestine and kidney

Reaction: PMF (MNXM01) [side 1] + L-alanine (MNXM1105732) [side 1] + L-arginine (MNXM739527) [side 2] = PMF (MNXM01) [side 2] + L-alanine (MNXM1105732) [side 2] + L-arginine (MNXM739527) [side 1]
Mass and charge balanced. Transport between compartments.
Compounds:
- PMF (MNXM01; mnx:PMF), H, charge 1, SMILES [H+]
- L-alanine (MNXM1105732; chebi:57972), C3H7NO2, charge 0, SMILES C[C@H]([NH3+])C(=O)[O-]
- L-arginine (MNXM739527; chebi:32682), C6H15N4O2, charge 1, SMILES NC(=[NH2+])NCCC[C@H]([NH3+])C(=O)[O-]

The same reaction in each source database:
- BiGG ALAyLATthc (Transport of Alanine by y+LAT1 or y+LAT2 with co-transporter of h in small intestine and kidney): L-Alanine [cytosol] + H+ [cytosol] + L-Arginine [extracellular] = L-Arginine [cytosol] + L-Alanine [extracellular] + H+ [extracellular]
- VMH ALAyLATthc: h [extracellular] + L-alanine [extracellular] + L-arginine [cytosol] => h [cytosol] + L-alanine [cytosol] + L-arginine [extracellular]
